Terpenoid biosynthesis in Hormonema carpetanum

Class: Secondary metabolite biosynthesis

Member: Enfumafungin synthase efuA, gene efuA, UniProt A0A2Z4HPY4, EC 5.4.99.-, 2.4.1.-
  Location: Membrane; Multi-pass membrane protein
  Function: Terpene cyclase-glycosyl transferase fusion protein; part of the gene cluster that mediates the biosynthesis of enfumafungin, a glycosylated fernene-type triterpenoid with potent antifungal activity, mediated by its interaction with beta-1,3-glucan synthase and the fungal cell wall (PubMed:30051576). The pathway begins with the terpene cyclase-glycosyl transferase fusion protein that most likely uses 2,3-oxidosqualene as substrate and catalyzes glycosylation immediately after cyclization (Probable). The fernene glycoside then could be processed by the desaturase efuI which catalyzes isomerization of a double bond established by efuA to form the core structure (Probable). The latter would then undergo a series of hydroxylations in unknown order at C-2, C-19, C-23 and C-25, which would be catalyzed by two of the three cytochrome P450 monooxygenases efuB, efuG or efuH (Probable). The hydroxy-group at C-25 becomes oxidized by the dehydrogenase efuE to enable a spontaneous, non-enzymatic hemiacetal formation with C-23 (Probable). After hydroxylation at C-2, acetylation by the acetyltransferase efuC takes place (Probable). The final steps in enfumafungin biosynthesis require expansion of the 5-membered ring by lactonization via a Baeyer-Villiger reaction mediated by one of the BGC's cytochrome P450 monooxygenases (efuB, efuG or efuH) followed by ring cleavage (Probable). This type of reaction would establish a double bond between C-20 and C-21 which could be reduced by the reductase efuL to form the final product (Probable).
  Evidence for the pathway: curator inference (PMID:30051576)
Member: Cytochrome P450 monooxygenase efuB, gene efuB, UniProt A0A2Z4HPZ7, EC 1.-.-.-
  Cofactors: heme
  Location: Membrane; Single-pass membrane protein
  Function: Cytochrome P450 monooxygenase; part of the gene cluster that mediates the biosynthesis of enfumafungin, a glycosylated fernene-type triterpenoid with potent antifungal activity, mediated by its interaction with beta-1,3-glucan synthase and the fungal cell wall (PubMed:30051576). The pathway begins with the terpene cyclase-glycosyl transferase fusion protein that most likely uses 2,3-oxidosqualene as substrate and catalyzes glycosylation immediately after cyclization (Probable). The fernene glycoside then could be processed by the desaturase efuI which catalyzes isomerization of a double bond established by efuA to form the core structure (Probable). The latter would then undergo a series of hydroxylations in unknown order at C-2, C-19, C-23 and C-25, which would be catalyzed by two of the three cytochrome P450 monooxygenases efuB, efuG or efuH (Probable). The hydroxy-group at C-25 becomes oxidized by the dehydrogenase efuE to enable a spontaneous, non-enzymatic hemiacetal formation with C-23 (Probable). After hydroxylation at C-2, acetylation by the acetyltransferase efuC takes place (Probable). The final steps in enfumafungin biosynthesis require expansion of the 5-membered ring by lactonization via a Baeyer-Villiger reaction mediated by one of the BGC's cytochrome P450 monooxygenases (efuB, efuG or efuH) followed by ring cleavage (Probable). This type of reaction would establish a double bond between C-20 and C-21 which could be reduced by the reductase efuL to form the final product (Probable).
  Evidence for the pathway: curator inference (PMID:30051576)
Member: Acetyltransferase efuC, gene efuC, UniProt A0A2Z4HPY5, EC 2.3.1.-
  Function: Acetyltransferase; part of the gene cluster that mediates the biosynthesis of enfumafungin, a glycosylated fernene-type triterpenoid with potent antifungal activity, mediated by its interaction with beta-1,3-glucan synthase and the fungal cell wall (PubMed:30051576). The pathway begins with the terpene cyclase-glycosyl transferase fusion protein that most likely uses 2,3-oxidosqualene as substrate and catalyzes glycosylation immediately after cyclization (Probable). The fernene glycoside then could be processed by the desaturase efuI which catalyzes isomerization of a double bond established by efuA to form the core structure (Probable). The latter would then undergo a series of hydroxylations in unknown order at C-2, C-19, C-23 and C-25, which would be catalyzed by two of the three cytochrome P450 monooxygenases efuB, efuG or efuH (Probable). The hydroxy-group at C-25 becomes oxidized by the dehydrogenase efuE to enable a spontaneous, non-enzymatic hemiacetal formation with C-23 (Probable). After hydroxylation at C-2, acetylation by the acetyltransferase efuC takes place (Probable). The final steps in enfumafungin biosynthesis require expansion of the 5-membered ring by lactonization via a Baeyer-Villiger reaction mediated by one of the BGC's cytochrome P450 monooxygenases (efuB, efuG or efuH) followed by ring cleavage (Probable). This type of reaction would establish a double bond between C-20 and C-21 which could be reduced by the reductase efuL to form the final product (Probable).
  Evidence for the pathway: curator inference (PMID:30051576)
Member: Dehydrogenase efuE, gene efuE, UniProt A0A2Z4HPZ6, EC 1.-.-.-
  Function: Dehydrogenase; part of the gene cluster that mediates the biosynthesis of enfumafungin, a glycosylated fernene-type triterpenoid with potent antifungal activity, mediated by its interaction with beta-1,3-glucan synthase and the fungal cell wall (PubMed:30051576). The pathway begins with the terpene cyclase-glycosyl transferase fusion protein that most likely uses 2,3-oxidosqualene as substrate and catalyzes glycosylation immediately after cyclization (Probable). The fernene glycoside then could be processed by the desaturase efuI which catalyzes isomerization of a double bond established by efuA to form the core structure (Probable). The latter would then undergo a series of hydroxylations in unknown order at C-2, C-19, C-23 and C-25, which would be catalyzed by two of the three cytochrome P450 monooxygenases efuB, efuG or efuH (Probable). The hydroxy-group at C-25 becomes oxidized by the dehydrogenase efuE to enable a spontaneous, non-enzymatic hemiacetal formation with C-23 (Probable). After hydroxylation at C-2, acetylation by the acetyltransferase efuC takes place (Probable). The final steps in enfumafungin biosynthesis require expansion of the 5-membered ring by lactonization via a Baeyer-Villiger reaction mediated by one of the BGC's cytochrome P450 monooxygenases (efuB, efuG or efuH) followed by ring cleavage (Probable). This type of reaction would establish a double bond between C-20 and C-21 which could be reduced by the reductase efuL to form the final product (Probable).
  Evidence for the pathway: curator inference (PMID:30051576)
Member: Cytochrome P450 monooxygenase efuG, gene efuG, UniProt A0A2Z4HPY0, EC 1.-.-.-
  Cofactors: heme
  Location: Membrane; Single-pass membrane protein
  Function: Cytochrome P450 monooxygenase; part of the gene cluster that mediates the biosynthesis of enfumafungin, a glycosylated fernene-type triterpenoid with potent antifungal activity, mediated by its interaction with beta-1,3-glucan synthase and the fungal cell wall (PubMed:30051576). The pathway begins with the terpene cyclase-glycosyl transferase fusion protein that most likely uses 2,3-oxidosqualene as substrate and catalyzes glycosylation immediately after cyclization (Probable). The fernene glycoside then could be processed by the desaturase efuI which catalyzes isomerization of a double bond established by efuA to form the core structure (Probable). The latter would then undergo a series of hydroxylations in unknown order at C-2, C-19, C-23 and C-25, which would be catalyzed by two of the three cytochrome P450 monooxygenases efuB, efuG or efuH (Probable). The hydroxy-group at C-25 becomes oxidized by the dehydrogenase efuE to enable a spontaneous, non-enzymatic hemiacetal formation with C-23 (Probable). After hydroxylation at C-2, acetylation by the acetyltransferase efuC takes place (Probable). The final steps in enfumafungin biosynthesis require expansion of the 5-membered ring by lactonization via a Baeyer-Villiger reaction mediated by one of the BGC's cytochrome P450 monooxygenases (efuB, efuG or efuH) followed by ring cleavage (Probable). This type of reaction would establish a double bond between C-20 and C-21 which could be reduced by the reductase efuL to form the final product (Probable).
  Evidence for the pathway: curator inference (PMID:30051576)
Member: Cytochrome P450 monooxygenase efuH, gene efuH, UniProt A0A2Z4HPZ0, EC 1.-.-.-
  Cofactors: heme
  Location: Membrane; Single-pass membrane protein
  Function: Cytochrome P450 monooxygenase; part of the gene cluster that mediates the biosynthesis of enfumafungin, a glycosylated fernene-type triterpenoid with potent antifungal activity, mediated by its interaction with beta-1,3-glucan synthase and the fungal cell wall (PubMed:30051576). The pathway begins with the terpene cyclase-glycosyl transferase fusion protein that most likely uses 2,3-oxidosqualene as substrate and catalyzes glycosylation immediately after cyclization (Probable). The fernene glycoside then could be processed by the desaturase efuI which catalyzes isomerization of a double bond established by efuA to form the core structure (Probable). The latter would then undergo a series of hydroxylations in unknown order at C-2, C-19, C-23 and C-25, which would be catalyzed by two of the three cytochrome P450 monooxygenases efuB, efuG or efuH (Probable). The hydroxy-group at C-25 becomes oxidized by the dehydrogenase efuE to enable a spontaneous, non-enzymatic hemiacetal formation with C-23 (Probable). After hydroxylation at C-2, acetylation by the acetyltransferase efuC takes place (Probable). The final steps in enfumafungin biosynthesis require expansion of the 5-membered ring by lactonization via a Baeyer-Villiger reaction mediated by one of the BGC's cytochrome P450 monooxygenases (efuB, efuG or efuH) followed by ring cleavage (Probable). This type of reaction would establish a double bond between C-20 and C-21 which could be reduced by the reductase efuL to form the final product (Probable).
  Evidence for the pathway: curator inference (PMID:30051576)
Member: Hydroxylase/desaturase efuI, gene efuI, UniProt A0A2Z4HPZ8, EC 1.-.-.-
  Function: Hydroxylase/desaturase; part of the gene cluster that mediates the biosynthesis of enfumafungin, a glycosylated fernene-type triterpenoid with potent antifungal activity, mediated by its interaction with beta-1,3-glucan synthase and the fungal cell wall (PubMed:30051576). The pathway begins with the terpene cyclase-glycosyl transferase fusion protein that most likely uses 2,3-oxidosqualene as substrate and catalyzes glycosylation immediately after cyclization (Probable). The fernene glycoside then could be processed by the desaturase efuI which catalyzes isomerization of a double bond established by efuA to form the core structure (Probable). The latter would then undergo a series of hydroxylations in unknown order at C-2, C-19, C-23 and C-25, which would be catalyzed by two of the three cytochrome P450 monooxygenases efuB, efuG or efuH (Probable). The hydroxy-group at C-25 becomes oxidized by the dehydrogenase efuE to enable a spontaneous, non-enzymatic hemiacetal formation with C-23 (Probable). After hydroxylation at C-2, acetylation by the acetyltransferase efuC takes place (Probable). The final steps in enfumafungin biosynthesis require expansion of the 5-membered ring by lactonization via a Baeyer-Villiger reaction mediated by one of the BGC's cytochrome P450 monooxygenases (efuB, efuG or efuH) followed by ring cleavage (Probable). This type of reaction would establish a double bond between C-20 and C-21 which could be reduced by the reductase efuL to form the final product (Probable).
  Evidence for the pathway: curator inference (PMID:30051576)
Member: Reductase efuL, gene efuL, UniProt A0A2Z4HPZ5, EC 1.-.-.-
  Location: Membrane; Single-pass membrane protein
  Function: Reductase; part of the gene cluster that mediates the biosynthesis of enfumafungin, a glycosylated fernene-type triterpenoid with potent antifungal activity, mediated by its interaction with beta-1,3-glucan synthase and the fungal cell wall (PubMed:30051576). The pathway begins with the terpene cyclase-glycosyl transferase fusion protein that most likely uses 2,3-oxidosqualene as substrate and catalyzes glycosylation immediately after cyclization (Probable). The fernene glycoside then could be processed by the desaturase efuI which catalyzes isomerization of a double bond established by efuA to form the core structure (Probable). The latter would then undergo a series of hydroxylations in unknown order at C-2, C-19, C-23 and C-25, which would be catalyzed by two of the three cytochrome P450 monooxygenases efuB, efuG or efuH (Probable). The hydroxy-group at C-25 becomes oxidized by the dehydrogenase efuE to enable a spontaneous, non-enzymatic hemiacetal formation with C-23 (Probable). After hydroxylation at C-2, acetylation by the acetyltransferase efuC takes place (Probable). The final steps in enfumafungin biosynthesis require expansion of the 5-membered ring by lactonization via a Baeyer-Villiger reaction mediated by one of the BGC's cytochrome P450 monooxygenases (efuB, efuG or efuH) followed by ring cleavage (Probable). This type of reaction would establish a double bond between C-20 and C-21 which could be reduced by the reductase efuL to form the final product (Probable).
  Evidence for the pathway: curator inference (PMID:30051576)
